Folate (Homo sapiens): relations recorded in Recon X
Pathway Commons derived these pairs by rule from the database's reactions. Any PMIDs belong to those reactions, and may not test the pair.

Folate is produced from dihydrofolate(2-) [PMID 1631094, 6882460, 15153070].
Folate is used to produce dihydrofolate(2-) [PMID 962851, 1631094, 4396284, 6882460, 15153070, 16171773].